MNXR110412: (S)-3,5-dihydroxyphenylglycine:2-oxoglutarate aminotransferase

Reaction: 2-oxoglutarate (MNXM1368744) + (S)-3,5-dihydroxyphenylglycine (MNXM9962) = 2-(3,5-dihydroxyphenyl)-2-oxoacetate (MNXM6777) + L-glutamate (MNXM741173)
Mass and charge balanced.
EC numbers: 2.6.1.103 ((S)-3,5-dihydroxyphenylglycine transaminase)

The same reaction in each source database:
- KEGG R06634 ((S)-3,5-dihydroxyphenylglycine:2-oxoglutarate aminotransferase): 3,5-Dihydroxy-phenylglycine + 2-Oxoglutarate <=> 3,5-Dihydroxyphenylglyoxylate + L-Glutamate
- MetaCyc RXN-14845: (S)-3,5-dihydroxyphenylglycine + 2-oxoglutarate <=> 2-(3,5-dihydroxyphenyl)-2-oxoacetate + L-glutamate
- Rhea 38347: (S)-3,5-dihydroxyphenylglycine + 2-oxoglutarate = 2-(3,5-dihydroxyphenyl)-2-oxoacetate + L-glutamate
- ModelSEED rxn39738 ((S)-3,5-dihydroxyphenylglycine:2-oxoglutarate aminotransferase): 2-Oxoglutarate + 3,5-Dihydroxy-phenylglycine = L-Glutamate + 3,5-Dihydroxyphenylglyoxylate
